Reaction: (2S)-2-hydroxy-3-oxobutyl phosphate(2-) (CHEBI:58830) + 5-amino-6-(D-ribitylamino)uracil (CHEBI:15934) => 6,7-dimethyl-8-(1-D-ribityl)lumazine(1-) (CHEBI:58201) + 2 water (CHEBI:15377) + hydron (CHEBI:15378) + hydrogenphosphate (CHEBI:43474)

Mechanism proposal 1 (rating 3 of 3): It has been proposed that the first step of the mechanism involves the formation of a Schiff base intermediate between the two substrates. The position 7 hydrogen of the intermediate is removed by His88, which facilitates the loss of the phosphate group. The intermediate then undergoes tautomerisation and rotation of the enol motif. This positions the carbonyl group for the final ring closure.
Step 1. 
References: (PMID:12083520); (PMID:10860731); (PMID:11237620); (PMID:12581640); (PMID:7473709)

Catalytic residues:
- His88 (His88 in PDB 1rvv chain A, CATH 3.40.50.960): proton shuttle (general acid/base)

The enzyme is 6,7-dimethyl-8-ribityllumazine synthase (EC 2.5.1.78), M-CSA entry 909. Reference protein: ribH (P11998) of Bacillus subtilis (strain 168).
Riboflavin is biosynthesised in plants, fungi and certain microorganisms; as animals lack the necessary enzymes to produce this vitamin, they acquire it from dietary sources. The penultimate step in the biosynthesis of riboflavin (vitamin B2) involves the condensation of 3,4-dihydroxy-2-butanone 4-phosphate with 5-amino-6-ribitylamino-2,4(1H,3H)-pyrimidinedione, which is catalysed by 6,7-dimethyl-8-ribityllumazine synthase (lumazine synthase).
